Control of EC gene expression by VEGF signaling to HDAC7
Control of endothelial cell proliferation and migration by VEGF signaling to histone deacetylase 7. Shusheng Wang, et al. Proc Natl Acad Sci U S A. 2008 Jun 3;105(22):7738-7743. PMC2409381, Fig. 6

A model for the control of EC gene expression by VEGF signaling to HDAC7. In this model, VEGF induces phosphorylation and nuclear export of HDAC7 via a PKC/PKD1 pathway. HDAC7 controls VEGF-induced EC proliferation and migration by regulating VEGF responsive gene expression.
